Characterised fungal biosynthetic genes: herqueinone (FunBGCs)

Organism: Penicillium herquei NRRL 1040

Genes, in cluster order
- phnG (AMP46757.1; 417 aa, +): FAD-linked oxidoreductase PhnG

References: PMID 26978228